GABA receptor activation

Organism: Homo sapiens
Source: Reactome R-HSA-977443; GO: chemical synaptic transmission (GO:0007268)

Gamma aminobutyric acid (GABA) receptors are the major inhibitory receptors in human synapses. They are of two types. GABA A receptors are fast-acting ligand gated chloride ion channels that mediate membrane depolarization and thus inhibit neurotransmitter release (G Michels et al Crit Rev Biochem Mol Biol 42, 2007, 3-14). GABA B receptors are slow acting metabotropic Gprotein coupled receptors that act via the inhibitory action of their Galpha/Go subunits on adenylate cyclase to attenuate the actions of PKA. In addition, their Gbeta/gamma subunits interact directly with N and P/Q Ca2+ channels to decrease the release of Ca2+. GABA B receptors also interact with Kir3 K+ channels and increase the influx of K+, leading to cell membrane hyperpolarization and inhibition of channels such as NMDA receptors (A Pinard et al Adv Pharmacol, 58, 2010, 231-55).
Evidence (PubMed): 15269338, 20655481, 11283747, 20655485, 17364682

Part of: Neurotransmitter receptors and postsynaptic signal transmission
Contains the pathways:
- GABA B receptor activation

Steps (the source gives no order):

1. NPTN binds GABA A receptors
NPTN + GABR heteropentamers:GABA -> GABR heteropentamers:GABA:NPTN
Takes place in: plasma membrane
Neuroplastin (NPTN) is a glycoprotein that belongs to the immunoglobulin (Ig) superfamily of cell adhesion molecules (CAMs). Together with basigin/CD147 and embigin, NPTN comprises the CD147 family (Iacono et al. 2007).
NPTN isoform p65 binds GABAA receptor subunits, co-localizing with alpha1 and alpha2, but not alpha3 subunits at GABAergic synapses and alpha5 subunits at extrasynaptic sites in cultures (Sarto-Jackson et al. 2012). GABAA receptors containing alpha1, 2 or 3 subunits are localized mainly at synaptic sites and interact with the scaffolding protein Gephyrin (GPHN), which anchors the receptor to the underlying postsynaptic complex and prevents their lateral diffusion (Kneussel & Loebrich 2007, Tretter et al. 2012). Receptors containing the alpha5 subunit are mainly extrasynaptic and link to the actin cytoskeleton via Radixin (Loebrich et al. 2006). NPTN p65 co-localization can be at several synaptic sites along the same dendrite, while absent from others. NPTN p65 shRNA caused diffuse alpha2 subunit staining which did not co-localize with vesicular inhibitory aa transporter, a presynaptic marker of GABAergic synapses (Sarto-Jackson et al. 2012). This suggests a functional role for NPTN p65 in regulating the composition and localization of GABAA receptors (Beesley et al. 2014). The absence of NPTN p65 causes early-onset sensorineural hearing loss and prevents normal synaptogenesis in cochleal inner hair cells (IHCs) (Carrott et al. 2016).
Where:
  GABR heteropentamers:GABA = complex of GABR heteropentamers, GABA
  GABR heteropentamers = any of 2GABRA:2GABRB:GABRG, 2GABRA:GABRB:GABRG:GABRQ
  2GABRA:2GABRB:GABRG = complex of 2 GABRBs, 2 GABRAs, GABRGs
  GABRBs = any of GABRB1, GABRB2, GABRB3
  GABRAs = any of GABRA1, GABRA3, GABRA2:ARHGEF9, GABRA2, GABRA4, GABRA5, GABRA6
  GABRA2:ARHGEF9 = complex of GABRA2, ARHGEF9
  GABRGs = any of GABRG2, GABRG3
  2GABRA:GABRB:GABRG:GABRQ = complex of GABRBs, 2 GABRAs, GABRQ, GABRGs
  GABA = gamma-aminobutyric acid zwitterion
  GABR heteropentamers:GABA:NPTN = complex of NPTN, GABR heteropentamers:GABA
Evidence (PubMed): 26740663, 16467845, 17504238, 25040546, 17945211, 22615685, 22389504

2. GABRR pentamers:GABA transports extracellular Cl- to cytosol
Cl- [extracellular region] -> Cl- [cytosol]
Catalyst: GABRR pentamers:GABA [plasma membrane], chloride channel activity
GABA A (rho) receptors are highly expressed in the retina and are functional homopentamers of rho subunits. These receptors were formerly called GABA C receptors.
The GABA(A)-rho receptor (GABRR) is expressed in many areas of the brain, but in contrast to other GABA(A) receptors, has especially high expression in the retina. It is functional as a homopentamer and is permeable to chloride ions when GABA binds to it (Cutting et al. 1991, Cutting et al. 1992, Bailey et al. 1990).
Where:
  GABRR pentamers:GABA = complex of GABRR pentamers, GABA
  GABRR pentamers = any of GABRR1 pentamer, GABRR2 pentamer, GABRR3 pentamer
  GABRR1 pentamer = complex of 5 GABRR1
  GABRR2 pentamer = complex of 5 GABRR2
  GABRR3 pentamer = complex of 5 GABRR3
Evidence (PubMed): 1315307, 17398006, 1849271, 10542332

3. GABR heteropentamers:GABA transport Cl- from extracellular region to cytosol
Cl- [extracellular region] -> Cl- [cytosol]
Catalyst: GABR heteropentamers:GABA [plasma membrane], chloride channel activity
The GABA(A) receptor (GABR) family belongs to the ligand-gated ion channel superfamily (LGIC). Its endogenous ligand is gamma-aminobutyric acid (GABA), the major inhibitory neurotransmitter in the central nervous system. There are six alpha subunits (GABRA) (Garrett et al. 1988, Schofield et al. 1989, Hadingham et al. 1993, Edenberg et al. 2004, Hadingham et al. 1993, Yang et al. 1995, Wingrove et al. 1992, Hadingham et al. 1996), three beta subunits (GABRB) (Schofield et al. 1989, Hadingham et al. 1993, Wagstaff et al. 1991), 2 gamma subunits (GABRG) (Khan et al. 1993, Hadingham et al. 1995) and a theta subunit (Bonnert et al. 1999) characterised to date. GABA(A) functions as a heteropentamer, the most common structure being 2 alpha subunits, 2 beta subunits and a gamma subunit (2GABRA:2GABRB:GABRG). An alternative heteropentamer with much less affinity for GABA is 2GABRA:GABRB:GABRG:GABRQ (Bonnert et al. 1999). Upon binding of GABA, both GABR complexes conduct chloride ions through their pore, resulting in hyperpolarisation of the neuron. This causes an inhibitory effect on neurotransmission by reducing the chances of a successful action potential occurring.
Evidence (PubMed): 2465923, 19828786, 2847710, 15024690, 1321750, 8382267, 18382465, 8391122, 8719414, 17364682, 8719416, 10449790, 8632757, 1664410, 8264558
Leads on, in another pathway, to: NRG2-activated ERBB4 binds GABA receptors through GABRA1 (in Signaling by ERBB4)

Members (sub-pathways included) (60): ADCY1, ADCY2, ADCY3, ADCY4, ADCY5, ADCY6, ADCY7, ADCY8, ADCY9, ARHGEF9, GABBR1, GABBR2, GABRA1, GABRA2, GABRA3, GABRA4, GABRA5, GABRA6, GABRB1, GABRB2, GABRB3, GABRG2, GABRG3, GABRQ, GABRR1, GABRR2, GABRR3, GNAI1, GNAI2, GNAI3, GNAL, GNAT3, GNB1, GNB2, GNB3, GNB4, GNB5, GNG10, GNG11, GNG12, GNG13, GNG2, GNG3, GNG4, GNG5, GNG7, GNG8, GNGT1, GNGT2, KCNJ10, KCNJ12, KCNJ15, KCNJ16, KCNJ2, KCNJ3, KCNJ4, KCNJ5, KCNJ6, KCNJ9, NPTN